MNXR138804: R total flux

Reaction: Rtotalcoa c = R group 3 Coenzyme A homo sapiens
Not balanced or not checked.

The same reaction in each source database:
- BiGG RTOT3 (R total flux): Rtotalcoa c = R group 3 Coenzyme A homo sapiens
